# pknK

Organism: Mycobacterium tuberculosis
Source: iPTMnet
Note: the organism is that of the substrates

Substrates (phosphorylation sites) (1):
- pknK (serine/threonine-protein kinase PknK): T179 (UniProt); T181 (UniProt); PMID 19251699
